MNXR180866: CDP-ethanolamine: diacylglycerol ethanolamine phosphotransferase (18:1(9Z)/18:1(9Z))

Reaction: CMP + phosphatidylethanolamine (18:1(9Z)/18:1(9Z)) = CDP-ethanolamine + 1,2-Diacyl-sn-glycerol (1,2-di-(9Z)-octadecenoyl, 18:1(9Z)/18:1(9Z))
Not balanced or not checked.
Compounds:
- CMP (MNXM1103302; chebi:60377), C9H12N3O8P, charge -2, SMILES NC1=NC(=O)N([C@@H]2O[C@H](COP(=O)([O-])[O-])[C@@H](O)[C@H]2O)C=C1
- phosphatidylethanolamine (18:1(9Z)/18:1(9Z)) (MNXM737427; seedM:cpd30473)
- CDP-ethanolamine (MNXM1103456; chebi:57876), C11H19N4O11P2, charge -1, SMILES NC1=NC(=O)N([C@@H]2O[C@H](COP(=O)([O-])OP(=O)([O-])OCC[NH3+])[C@@H](O)[C@H]2O)C=C1
- 1,2-Diacyl-sn-glycerol (1,2-di-(9Z)-octadecenoyl, 18:1(9Z)/18:1(9Z)) (MNXM145565; biggM:12dgr1819Z1819Z)

The same reaction in each source database:
- ModelSEED rxn35163 (CDP-ethanolamine: diacylglycerol ethanolamine phosphotransferase (18:1(9Z)/18:1(9Z)); R_ETHAPT1819Z1819Z): CDPethanolamine + 1,2-Diacyl-sn-glycerol (1,2-di-(9Z)-octadecenoyl, 18:1(9Z)/18:1(9Z)) = CMP + H+ + phosphatidylethanolamine (18:1(9Z)/18:1(9Z))
